Chlorophyll biosynthesis (light-independent) in Pinus contorta (Shore pine) (Lodgepole pine)

Class: Porphyrin-containing compound metabolism

Member: Light-independent protochlorophyllide reductase iron-sulfur ATP-binding protein, gene chlL, UniProt P26181, EC 1.3.7.7
  chlorophyllide a + oxidized 2[4Fe-4S]-[ferredoxin] + 2 ADP + 2 phosphate = protochlorophyllide a + reduced 2[4Fe-4S]-[ferredoxin] + 2 ATP + 2 H2O [RHEA:28202]
  Cofactors: [4Fe-4S] cluster
  Location: Plastid, chloroplast
  Evidence for the pathway: by sequence model
Member: Light-independent protochlorophyllide reductase subunit N, gene chlN, UniProt P26180, EC 1.3.7.7
  chlorophyllide a + oxidized 2[4Fe-4S]-[ferredoxin] + 2 ADP + 2 phosphate = protochlorophyllide a + reduced 2[4Fe-4S]-[ferredoxin] + 2 ATP + 2 H2O [RHEA:28202]
  Cofactors: [4Fe-4S] cluster
  Location: Plastid, chloroplast
  Evidence for the pathway: by sequence model
